Viral miR-mediated suppression of host innate immune pathways
Immunomodulatory roles of human herpesvirus-encoded microRNA in host-virus interaction. Afsar R. Naqvi. Rev Med Virol. ;30(1):e2081-e2081. PMC7398577, F2

Overview of viral miR-mediated suppression of host innate immune pathways. The illustration summarizes known mechanisms by which individual viral miR interact with host genes involved in virus recognition and activation of innate immune responses. Viral miR promote immune evasion by directly targeting host genes involved in the recognition of virion, virus-derived nucleic acids (DNA/RNA) or proteins to suppress antiviral pathways. Viral miR have evolved to target, essentially, all of the known viral defense mechanisms by targeting one or more critical components of the innate immune pathway. Functions of selected validated herpesvirus-encoded miR and host innate immunity genes are highlighted in the schematic. Viral miR inhibit production of proinflammatory cytokines and interferons that are required for recruitment and activation of adaptive arm of immunity, which can elicit robust antiviral response to contain herpesvirus infection by clearing infected cells

Possible Homo sapiens genes, matched automatically to the figure's text: IL1RAP, TLR4, TLR6, TLR2, TLR1, TLR3, TRAF3, IRAK4, STAT3, TLR9, IRAK1, IRAK2, TBK1, TRAF6, TLR8, TLR7, MAVS, TAB2, TAB3, IRF3, IRF7, SOCS3, MYD88, TIRAP, CD14, IL6R
